Reaction: Lipoamide + 2-(alpha-Hydroxyethyl)thiamine diphosphate <-> Thiamine diphosphate + S-Acetyldihydrolipoamide (SABIO-RK)